# tRNA-specific adenosine-34 deaminase complex
Organism: Schizosaccharomyces pombe 972h-
Complex Portal accession: CPX-26593
Also called: tRNA-specific adenosine deaminase; tRNA A:34 deaminase; tRNA:A34 deaminase; Tad2p/ADAT2-Tad3p/ADAT3 complex; Tad2p-Tad3p
Assembly: Heterodimer

Deaminates adenosine-34 (wobble position) to inosine in double-stranded tRNA. When present at the wobble position, inosine can pair degenerately with uracil, cytosine, or adenosine, enabling a single tRNA to recognize up to three different codons.

Gene Ontology: tRNA wobble adenosine to inosine editing (GO:0002100); tRNA-specific adenosine-34 deaminase activity (GO:0052717); tRNA-specific adenosine-34 deaminase complex (GO:0052718)

Components:
1. tad2 (tRNA-specific adenosine-34 deaminase catalytic subunit tad2, UniProt O94642), 1 copy
2. tad3 (tRNA-specific adenosine-34 deaminase regulatory subunit tad3, UniProt Q9P7N4), 1 copy

EC: 3.5.4.33
Rhea reactions: RHEA:43168
Evidence: physical interaction evidence used in manual assertion (ECO:0000353); intact:EBI-2478870
References: PMID 17875641, PMID 34194665